C1y-C5x:*-*:C1z+C2y+O1a-C1z+C2y+O5x
KEGG reaction class RC03369 (atom-type changes at the reaction centre, the different atoms and the matched atoms)

Substrate-product pairs:
- 4-Hydroxy-2-methyl-3-oxo-4-[(2E,6E)-farnesyl]-3,4-dihydroquinoline 1-oxide / 3,4-Dihydroxy-2-methy-4-[(2E,6E)-farnesyl]-3,4-dihydroquinoline 1-oxide

Reactions:
- 3,4-Dihydroxy-2-methy-4-[(2E,6E)-farnesyl]-3,4-dihydroquinoline 1-oxide + NAD+ <=> 4-Hydroxy-2-methyl-3-oxo-4-[(2E,6E)-farnesyl]-3,4-dihydroquinoline 1-oxide + NADH + H+ (R11147)
